Organism: Methylibium petroleiphilum (strain ATCC BAA-1232 / LMG 22953 / PM1)

Member: Fructose-1,6-bisphosphatase class 1 1, gene fbp1 (Mpe_A1481), UniProt A2SFV4, EC 3.1.3.11
  beta-D-fructose 1,6-bisphosphate + H2O = beta-D-fructose 6-phosphate + phosphate [RHEA:11064]
  Cofactors: Mg(2+)
  Location: Cytoplasm
  Evidence for the pathway: by sequence model
Member: Fructose-1,6-bisphosphatase class 1 2, gene fbp2 (Mpe_A2775), UniProt A2SJJ0, EC 3.1.3.11
  beta-D-fructose 1,6-bisphosphate + H2O = beta-D-fructose 6-phosphate + phosphate [RHEA:11064]
  Cofactors: Mg(2+)
  Location: Cytoplasm
  Evidence for the pathway: by sequence model
Member: Fructose-1,6-bisphosphatase class 1 3, gene fbp3 (Mpe_A2788), UniProt A2SJK3, EC 3.1.3.11
  beta-D-fructose 1,6-bisphosphate + H2O = beta-D-fructose 6-phosphate + phosphate [RHEA:11064]
  Cofactors: Mg(2+)
  Location: Cytoplasm
  Evidence for the pathway: by sequence model

Pathway: Calvin cycle (carbohydrate biosynthesis) in Methylibium petroleiphilum (strain ATCC BAA-1232 / LMG 22953 / PM1).
